Kinetic measurements of one enzymatic reaction
Escherichia coli: protein-Npi-phosphohistidine---D-fructose phosphotransferase (EC 2.7.1.202), fruB (P17127), fruA (P20966). Source: Function of the duplicated IIB domain and oligomeric structure of the fructose permease of Escherichia coli (PMID 8626640).
  - forward direction; rate law Michaelis-Menten; recombinant; pH 7.4, 37 °C; Km(Protein N-phosphohistidine) 3e-05 M, concentration(Protein N-phosphohistidine) 1e-05 to 0.001 M, concentration(D-Fructose) 1e-05 M, concentration(unknown compound) 0.03 mg/ml
  - forward direction
Escherichia coli: protein-Npi-phosphohistidine---D-fructose phosphotransferase (EC 2.7.1.202), fruA (P20966), fruB (P17127). Source: Function of the duplicated IIB domain and oligomeric structure of the fructose permease of Escherichia coli (PMID 8626640).
  - forward direction; rate law Michaelis-Menten; recombinant; pH 7.4, 37 °C; concentration(unknown compound) 0.03 mg/ml, concentration(D-Fructose) 0 to 1e-05 M, Km(D-Fructose) 5.4e-06 M, concentration(Protein N-phosphohistidine) 5.4e-05 M
  - forward direction
Salmonella typhimurium: protein-Npi-phosphohistidine---D-fructose phosphotransferase (EC 2.7.1.202).
  - forward direction; pH 7.5; concentration(D-Fructose) 0.1 M, concentration(Protein N-phosphohistidine) 2.5e-05 M, Km(D-Fructose) 0.02 M

Reaction: Protein N-phosphohistidine + D-Fructose <-> D-Fructose 1-phosphate + Protein histidine (SABIO-RK)